Regulation of lipid metabolic process enabled by srebf1 Drer
Organism: Danio rerio
Type: Gene Ontology causal activity model

Activities:
1. activity of srebf1 [PMID 33068391]
   is causally upstream of or within regulation of bone development [PMID 33068391]

2. activity of srebf1 [PMID 33068391]
   is causally upstream of or within regulation of lipid metabolic process [PMID 33068391]
Other statements:
- molecular_function
- regulation of lipid metabolic process
- srebf1

Gene products: srebf1